Organism: Escherichia coli O9:H4 (strain HS)

Member: Bifunctional protein GlmU, gene glmU (EcHS_A3945), UniProt A8A6J2, EC 2.7.7.23, 2.3.1.157
  alpha-D-glucosamine 1-phosphate + acetyl-CoA = N-acetyl-alpha-D-glucosamine 1-phosphate + CoA + H(+) [RHEA:13725]
  N-acetyl-alpha-D-glucosamine 1-phosphate + UTP + H(+) = UDP-N-acetyl-alpha-D-glucosamine + diphosphate [RHEA:13509]
  Cofactors: Mg(2+)
  Location: Cytoplasm
  Evidence for the pathway: by sequence model

Pathway: LPS lipid A biosynthesis (bacterial outer membrane biogenesis) in Escherichia coli O9:H4 (strain HS).
